MNXR192876: reaction in the MetaNetX namespace

Reaction: S-methyl-5'-thioadenosine + myristoyl-D-asparaginyl-butan-2-aminyl-malonyl-1-aminocyclopropane-1-carboxyl-[ClbH non-ribosomal peptide synthase] + H(+) = myristoyl-D-asparaginyl-butan-2-aminyl-malonyl-SAM-[ClbH non-ribosomal peptide synthase]
Mass and charge balanced.

The same reaction in each source database:
- MetaCyc RXN-21115: myristoyl-D-asparaginyl-butan-2-aminyl-malonyl-SAM-[ClbH non-ribosomal peptide synthase] => myristoyl-D-asparaginyl-butan-2-aminyl-malonyl-1-aminocyclopropane-1-carboxyl-[ClbH non-ribosomal peptide synthase] + S-methyl-5'-thioadenosine + H+
